A lipid-related gene of Macaca mulatta (LIPID MAPS Proteome Database).

This is Rdh14, retinol dehydrogenase 14 (all-trans/9-cis/11-cis) (Macaca mulatta).